3V[E,M]-bacteriochlorophyllide d (cpd32555) in ModelSEED biochemistry

formula C33H31MgN4O3, charge -1, mass 554.93; SMILES C=CC1:C(C):C2:C:C3:[N]4->[Mg]56[N]:2:C:1:C:C1:C(C):C(CC):C(:C:C2:C(C):C7:C(:C(:C:4[C@@H](CCC(=O)[O-])[C@@H]3C)CC7=O):[N]:25):[N]:1~6

Synonyms: 8-ethyl-12-methyl-3-vinylbacteriochlorophyllide d

MetaCyc CPD-18841

Formed in:
- H2O + Chlorophyllide <=> CO2 + Methanol + 3V[E,M]-bacteriochlorophyllide d (rxn45251, EC 3.1.1.100)
- (31R)-8-ethyl-12-methylbacteriochlorophyllide d <=> H2O + 3V[E,M]-bacteriochlorophyllide d (rxn47233)
Consumed in:
- S-Adenosyl-L-methionine + 3V[E,M]-bacteriochlorophyllide d <=> S-Adenosyl-homocysteine + H+ + 3V[E,E]-bacteriochlorophyllide d (rxn43512, EC 2.1.1.331)